Tetrahydrofolate interconversion in Syntrophomonas wolfei subsp. wolfei (strain DSM 2245B / Goettingen)

Class: One-carbon metabolism

Member: Formate--tetrahydrofolate ligase, gene fhs (Swol_1409), UniProt Q0AX38, EC 6.3.4.3
  (6S)-5,6,7,8-tetrahydrofolate + formate + ATP = (6R)-10-formyltetrahydrofolate + ADP + phosphate [RHEA:20221]
  Evidence for the pathway: by sequence model
Member: Bifunctional protein FolD 1, gene folD1 (Swol_0566), UniProt Q0AZF5, EC 1.5.1.5, 3.5.4.9
  (6R)-5,10-methylene-5,6,7,8-tetrahydrofolate + NADP(+) = (6R)-5,10-methenyltetrahydrofolate + NADPH [RHEA:22812]
  (6R)-5,10-methenyltetrahydrofolate + H2O = (6R)-10-formyltetrahydrofolate + H(+) [RHEA:23700]
  Function: Catalyzes the oxidation of 5,10-methylenetetrahydrofolate to 5,10-methenyltetrahydrofolate and then the hydrolysis of 5,10-methenyltetrahydrofolate to 10-formyltetrahydrofolate.
  Evidence for the pathway: by sequence model
Member: Bifunctional protein FolD 2, gene folD2 (Swol_1474), UniProt Q0AWX5, EC 1.5.1.5, 3.5.4.9
  (6R)-5,10-methylene-5,6,7,8-tetrahydrofolate + NADP(+) = (6R)-5,10-methenyltetrahydrofolate + NADPH [RHEA:22812]
  (6R)-5,10-methenyltetrahydrofolate + H2O = (6R)-10-formyltetrahydrofolate + H(+) [RHEA:23700]
  Evidence for the pathway: by sequence model
Member: Serine hydroxymethyltransferase, gene glyA (Swol_2392), UniProt Q0AUC3, EC 2.1.2.1
  (6R)-5,10-methylene-5,6,7,8-tetrahydrofolate + glycine + H2O = (6S)-5,6,7,8-tetrahydrofolate + L-serine [RHEA:15481]
  Cofactors: pyridoxal 5'-phosphate
  Location: Cytoplasm
  Evidence for the pathway: by sequence model
